MNXR153359: 3-dehydroquinate dehydratase, irreversible

Reaction: 3-dehydroshikimate + H2O = 3-dehydroquinate
Mass and charge balanced.
EC numbers: 4.2.1.10 (3-dehydroquinate dehydratase)

The same reaction in each source database:
- BiGG DHQTi (3-dehydroquinate dehydratase, irreversible): 3-Dehydroshikimate + H2O H2O = 3-Dehydroquinate
- BiGG DQDH (3-deydroquinate dehydratase): 3-Dehydroshikimate + H2O H2O = 3-Dehydroquinate
- KEGG R03084 (3-dehydroquinate hydro-lyase): 3-Dehydroquinate <=> 3-Dehydroshikimate + H2O
- MetaCyc 3-DEHYDROQUINATE-DEHYDRATASE-RXN: 3-dehydroquinate <=> H2O + 3-dehydroshikimate
- Rhea 21096: 3-dehydroquinate = 3-dehydroshikimate + H2O
- SABIO-RK 2924: 3-Dehydroquinate = H2O + 3-Dehydroshikimate
- ModelSEED rxn02213 (3-Dehydroquinate hydro-lyase; 3-dehydroquinase; 3-dehydroquinate dehydratase; 3-dehydroquinate dehydratase, irreversible; 3-dehydroquinate hydro-lyase; 3-dehydroquinate hydro-lyase (3-dehydroshikimate-forming); 3-dehydroquinate hydrolase; 3-dehydroquinatedehydratase; 5-dehydroquinase; 5-dehydroquinate dehydratase; 5-dehydroquinate hydro-lyase; DHQase; R03084; dehydroquinase; dehydroquinate dehydratase): 5-Dehydroquinate = H2O + 3-Dehydroshikimate
- ModelSEED rxn17751 (DHQase; 3-DEHYDROQUINATE-DEHYDRATASE-RXN.d; 3-Dehydroquinate hydro-lyase; 3-dehydroquinase; 3-dehydroquinate dehydratase; 3-dehydroquinate dehydratase, irreversible; 3-dehydroquinate hydro-lyase; 3-dehydroquinate hydro-lyase (3-dehydroshikimate-forming); 3-dehydroquinate hydrolase; 3-dehydroquinatedehydratase; 5-dehydroquinase; 5-dehydroquinate dehydratase; 5-dehydroquinate hydro-lyase; dehydroquinase; dehydroquinate dehydratase): 5-Dehydroquinate = H2O + 3-Dehydroshikimate
- ModelSEED rxn17752 (DHQase; 3-DEHYDROQUINATE-DEHYDRATASE-RXN.p; 3-Dehydroquinate hydro-lyase; 3-dehydroquinase; 3-dehydroquinate dehydratase; 3-dehydroquinate dehydratase, irreversible; 3-dehydroquinate hydro-lyase; 3-dehydroquinate hydro-lyase (3-dehydroshikimate-forming); 3-dehydroquinate hydrolase; 3-dehydroquinatedehydratase; 5-dehydroquinase; 5-dehydroquinate dehydratase; 5-dehydroquinate hydro-lyase; dehydroquinase; dehydroquinate dehydratase): 5-Dehydroquinate = H2O + 3-Dehydroshikimate
- ModelSEED rxn30580 (3-DEHYDROQUINATE-DEHYDRATASE-RXN; 3-Dehydroquinate hydro-lyase; 3-dehydroquinase; 3-dehydroquinate dehydratase; 3-dehydroquinate dehydratase, irreversible; 3-dehydroquinate hydro-lyase; 3-dehydroquinate hydro-lyase (3-dehydroshikimate-forming); 3-dehydroquinate hydrolase; 3-dehydroquinatedehydratase; 5-dehydroquinase; 5-dehydroquinate dehydratase; 5-dehydroquinate hydro-lyase; DHQase; dehydroquinase; dehydroquinate dehydratase; reac_97): 5-Dehydroquinate = H2O + 3-Dehydroshikimate
- VMH DHQTi: 3-Dehydroquinate => Water + 3-Dehydroshikimate
